Quinapril
Rattus norvegicus, Comparative Toxicogenomics Database, MeSH D000077583

Quinapril results in increased expression of mRNA:
- Fos, Myc (PMID 8539265)
- Nppa (PMID 14639023)

Quinapril results in decreased activity of protein:
- Ace, Agt (PMID 15728788)

Quinapril results in decreased expression of:
- Cxcl10, CXCL8 (PMID 15831368)

Quinapril results in increased expression of protein:
- Nppa (PMID 14639023)
- Ren (PMID 10334802)

Quinapril results in decreased expression of protein:
- Adm (PMID 10334802)

Quinapril affects the expression of mRNA:
- Nos3 (PMID 12176110)

Quinapril results in increased secretion of protein:
- Nppa (PMID 14639023)

Interactions in context:
- Quinapril inhibits the reaction [Isoproterenol results in increased expression of AGT protein] (PMID 11709406)
- Quinapril promotes the reaction [Isoproterenol results in increased expression of AGT protein] (PMID 11709406)
- [Tacrolimus co-treated with Quinapril] results in decreased expression of IL6 protein (PMID 16549154)
- [Tacrolimus co-treated with Quinapril] results in increased expression of IL6 protein (PMID 16549154)
- Quinapril inhibits the reaction [Folic Acid results in increased expression of PTHLH mRNA] (PMID 15728788)
- Quinapril inhibits the reaction [Folic Acid results in increased expression of PTHLH protein] (PMID 15728788)
- Quinapril promotes the reaction [Isoproterenol results in increased expression of REN protein] (PMID 11709406)
- Quinapril inhibits the reaction [SLC15A2 protein results in increased uptake of glycylsarcosine] (PMID 18713951)
- [Tacrolimus co-treated with Quinapril] results in increased expression of TGFB1 protein (PMID 16549154)

Effects on cell and tissue processes:
- Quinapril results in decreased positive regulation of urine volume, in Tissues (PMID 8305170)
- Quinapril inhibits the reaction [Fructose results in increased regulation of blood pressure], in Cardiovascular System (PMID 12010179)
- Quinapril results in decreased regulation of blood pressure, in Cardiovascular System (PMID 12693379, 8203617, 8335286)
- Quinapril results in decreased regulation of organ growth, in Heart Ventricles (PMID 10334802)
- Quinapril inhibits the reaction [AGT protein modified form results in increased vasoconstriction], in Muscle, Skeletal, Blood Vessels (PMID 8384604)
- Quinapril inhibits the reaction [Fructose inhibits the reaction [Acetylcholine results in increased vasodilation]], in Aorta (PMID 12010179)
